CCT7: pathway-derived functional interactions
Reactome functional interaction network. Organism: Homo sapiens.

- CCT7 is acted on by [expression control] TAF1.
- CCT7 is functionally linked, without direction, to [same complex, shared input] ACTB, CCNE1, DCAF7, GNB1, GNB2, GNB3, GNB4, GNB5, HDAC3, PDCL, RGS7, RGS9, SPHK1, STAT3, TP53, TUBA1A, TUBA1C, TUBA3D, TUBA4A, TUBB1, TUBB2A, TUBB2B, TUBB3, TUBB4A, TUBB4B, TUBB6, WRAP53.
- CCT7 is functionally linked, without direction, to [same complex] CCT2, CCT3, CCT4, CCT5, CCT6A, CCT8, TCP1, TUBA1B, TUBA3E, TUBA4B, TUBA8, TUBAL3.
- CCT7 is functionally linked, without direction, to [shared input] PFDN1, PFDN2, PFDN4, PFDN5, PFDN6, VBP1.